abieta-7,13-dien-18-ol + reduced [NADPH--hemoprotein reductase] + O2 = abieta-7,13-dien-18,18-diol + oxidized [NADPH--hemoprotein reductase] + H2O + H(+)
Rhea reaction RHEA:31983

Left side:
- abieta-7,13-dien-18-ol [abietol]: CHEBI:29510; formula C20H32O, charge 0; SMILES CC(C)C1=CC2=CC[C@H]3[C@](C)(CO)CCC[C@]3(C)[C@H]2CC1
- reduced [NADPH--hemoprotein reductase]: GENERIC:11964; reactive part FMNH2 (CHEBI:57618)
- O2 [dioxygen]: CHEBI:15379; formula O2, charge 0; SMILES O=O
Right side:
- abieta-7,13-dien-18,18-diol: CHEBI:63668; formula C20H32O2, charge 0; SMILES CC(C)C1=CC2=CC[C@@H]3[C@](C)(CCC[C@@]3(C)C(O)O)[C@H]2CC1
- oxidized [NADPH--hemoprotein reductase]: GENERIC:11965; reactive part FMN (CHEBI:58210)
- H2O [water]: CHEBI:15377; formula H2O, charge 0; SMILES O
- H(+) [hydron]: CHEBI:15378; formula H, charge 1; SMILES [H+]
Reaction SMILES (left to right): [H][C@@]12CC=C3C=C(C(C)C)CC[C@]3([H])[C@@]1(C)CCC[C@@]2(C)CO.CC1=C(C)C=C2C(=C1)NC1=C(NC(=O)NC1=O)N2C[C@H](O)[C@H](O)[C@H](O)COP(=O)([O-])[O-].O=O>>[H][C@@]12CC=C3C=C(C(C)C)CC[C@]3([H])[C@@]1(C)CCC[C@@]2(C)C(O)O.CC1=C(C)C=C2C(=C1)/N=C1/C(=O)[N-]C(=O)N=C1N2C[C@H](O)[C@H](O)[C@H](O)COP(=O)([O-])[O-].[H]O[H].[H+]
Status: approved, chemically balanced.
Cross-references: MetaCyc RXN-8508; KEGG R10077
Comment: RHEA:31983 part of RHEA:26221.

Literature: PMID:12232380, PMID:8311462, PMID:15911762
